Metabolic Reprogramming, Gut Dysbiosis, and Nutrition Intervention in Canine Heart Disease
Metabolic Reprogramming, Gut Dysbiosis, and Nutrition Intervention in Canine Heart Disease. Qinghong Li. Front Vet Sci. 2022;9:791754. PMC8886228, F3

Glucose uptake and oxidation. Glycolysis plays an important role in cardiac bioenergetics. In cardiomyocytes, glucose is transported via glucose transporters (GLUTs). Some glucose is converted to fructose and then fructose 6-phosphate for glycolysis via polyol pathway. The majority of glucose goes through a series of enzymatic reactions of glycolysis to be converted to pyruvate. These enzymes include hexokinase (HK) for glucose 6-phosphate, phosphofructokinase 2 (PFK2) for fructose 6-phosphate, and PFK1 for fructose 1,6-biphosphate. Pyruvate can be reduced to lactate by lactate dehydrogenase (LDH) in cytosol or oxidized to acetyl-CoA by pyruvate dehydrogenase (PDH) in the mitochondria. A small amount of pyruvate can be converted into alanine by alanine transaminase (ALT).
